Gucy2g (MGI:MGI:106025)
GO-CAM causal activity model. Organism: Mus musculus.

Annotated activities:
- Gucy2g has guanylate cyclase activity [direct assay: PMID 14713286]
Other statements:
- Gucy2g (located in external side of plasma membrane) [direct assay: PMID 14713286]
- Gucy2g (located in membrane) [direct assay: PMID 14713286]